MHC (nonmuscle) (myosin II heavy chain nonmuscle)
Signalling relations curated in SPIKE. Organism: Homo sapiens.
nonmuscle isoforms of myosin II heavy chain

- Family with members: MYH9, MYH10, MYH14